Thiamine diphosphate biosynthesis in Aliivibrio fischeri (strain ATCC 700601 / ES114) (Vibrio fischeri)

Class: Cofactor biosynthesis

Member: Phosphomethylpyrimidine synthase, gene thiC (VF_0032), UniProt Q5E8W9, EC 4.1.99.17
  5-amino-1-(5-phospho-beta-D-ribosyl)imidazole + S-adenosyl-L-methionine = 4-amino-2-methyl-5-(phosphooxymethyl)pyrimidine + CO + 5'-deoxyadenosine + formate + L-methionine + 3 H(+) [RHEA:24840]
  Cofactors: [4Fe-4S] cluster
  Function: Catalyzes the synthesis of the hydroxymethylpyrimidine phosphate (HMP-P) moiety of thiamine from aminoimidazole ribotide (AIR) in a radical S-adenosyl-L-methionine (SAM)-dependent reaction.
  Evidence for the pathway: by sequence model
Member: Thiazole synthase, gene thiG (VF_0035), UniProt Q5E8W6, EC 2.8.1.10
  [ThiS sulfur-carrier protein]-C-terminal-Gly-aminoethanethioate + 2-iminoacetate + 1-deoxy-D-xylulose 5-phosphate = [ThiS sulfur-carrier protein]-C-terminal Gly-Gly + 2-[(2R,5Z)-2-carboxy-4-methylthiazol-5(2H)-ylidene]ethyl phosphate + 2 H2O + H(+) [RHEA:26297]
  Location: Cytoplasm
  Evidence for the pathway: by sequence model
Member: tRNA sulfurtransferase, gene thiI (VF_0716), UniProt Q5E6Y5, EC 2.8.1.4
  [ThiI sulfur-carrier protein]-S-sulfanyl-L-cysteine + a uridine in tRNA + 2 reduced [2Fe-2S]-[ferredoxin] + ATP + H(+) = [ThiI sulfur-carrier protein]-L-cysteine + a 4-thiouridine in tRNA + 2 oxidized [2Fe-2S]-[ferredoxin] + AMP + diphosphate [RHEA:24176]
  [ThiS sulfur-carrier protein]-C-terminal Gly-Gly-AMP + S-sulfanyl-L-cysteinyl-[cysteine desulfurase] + AH2 = [ThiS sulfur-carrier protein]-C-terminal-Gly-aminoethanethioate + L-cysteinyl-[cysteine desulfurase] + A + AMP + 2 H(+) [RHEA:43340]
  Location: Cytoplasm
  Function: Catalyzes the ATP-dependent transfer of a sulfur to tRNA to produce 4-thiouridine in position 8 of tRNAs, which functions as a near-UV photosensor. Also catalyzes the transfer of sulfur to the sulfur carrier protein ThiS, forming ThiS-thiocarboxylate. This is a step in the synthesis of thiazole, in the thiamine biosynthesis pathway. The sulfur is donated as persulfide by IscS.
  Evidence for the pathway: by sequence model

Sub-pathway: 4-methyl-5-(2-phosphoethyl)-thiazole from 5-(2-hydroxyethyl)-4-methylthiazole
Step 1 of 1: Hydroxyethylthiazole kinase, gene thiM (VF_A0321), UniProt Q5E0Q5, EC 2.7.1.50
  5-(2-hydroxyethyl)-4-methylthiazole + ATP = 4-methyl-5-(2-phosphooxyethyl)-thiazole + ADP + H(+) [RHEA:24212]
  Cofactors: Mg(2+)
  Evidence for the pathway: by sequence model
